Pathway figure: MiRNA-146a—A Key Player in Immunity and Diseases
Paper: MiRNA-146a—A Key Player in Immunity and Diseases. Irina Gilyazova, et al. Int J Mol Sci. 2023 Aug;24(16). PMC10454149, F2
Text mining of the figure suggests these Homo sapiens genes: LAT, PARP1, ATM, BCR, SYK, BLNK, BTK, KCP, TRAF6, XIAP, TRADD, CYLD, EDAR, TNF, TRIM25, LBP, CD14, TIRAP, MYD88, TLR4, CD40, LTA, LTB, LTBR, TRAF3, RALB

Caption: Target genes of miRNA-146a validated for the TLR signalling pathway (indicated in red), based on the KEGG database
